# tryptophan 5-halogenase
EC 1.14.19.58
Class: Oxidoreductases > Acting on paired donors, with incorporation or reduction of molecular oxygen > With oxidation of a pair of donors resulting in the reduction of O2 to two molecules of water
Systematic name: L-tryptophan:FADH2 oxidoreductase (5-halogenating)
Also called: pyrH (gene name)

Reaction
* L-tryptophan + FADH2 + chloride + O2 + H+ = 5-chloro-L-tryptophan + FAD + 2 H2O

Reactions in KEGG
* L-Tryptophan + FADH2 + Cl- + Oxygen + H+ <=> 5-Chloro-L-tryptophan + FAD + 2 H2O (R12031)

Substrates
* L-tryptophan; FADH2; chloride; O2; H+

Products
* 5-chloro-L-tryptophan; FAD; H2O

Comment
* A flavin-dependent halogenase. The enzyme from the bacterium Streptomyces rugosporus catalyses halogenation of the C-5 position of tryptophan during the biosynthesis of the antibiotic compound pyrroindomycin B. It utilizes molecular oxygen to oxidize the FADH2 cofactor, giving C4a-hydroperoxyflavin, which then reacts with chloride to produce a hypochlorite ion. The latter reacts with an active site lysine to generate a chloramine, which chlorinates the substrate. cf. EC 1.14.19.59, tryptophan 6-halogenase and EC 1.14.19.9, tryptophan 7-halogenase.

Orthologs
* tryptophan 5-halogenase (pyrH, K22693)

History
* EC 1.14.19.58 created 2018

References
* Zehner S et al. A regioselective tryptophan 5-halogenase is involved in pyrroindomycin biosynthesis in Streptomyces rugosporus LL-42D005. Chem Biol 12:445-52 (2005) PMID:15850981
* Zhu X et al. Structural insights into regioselectivity in the enzymatic chlorination of tryptophan. J Mol Biol 391:74-85 (2009) PMID:19501593
